cobalt-precorrin-8x (cpd25541) in ModelSEED biochemistry

formula C45H52CoN4O14, charge -6, mass 939.0; SMILES CC1=C2[C@@H](CCC(=O)[O-])[C@](C)(CC(=O)[O-])[C@]3(C)[C@H]4[C@H](CC(=O)[O-])[C@@](C)(CCC(=O)[O-])C5=[N+]4[Co-2]4([N]23)[N+]2=C1[C@@](C)(CC(=O)[O-])C(CCC(=O)[O-])=C2C[C@@]1(C)C(C)=C(CCC(=O)[O-])C(=[N+]14)C5C; InChIKey VRQQVVAJGCEBJL-KULNHNNRSA-H

Synonyms: Co-precorrin-8X; cobalt-precorrin-8; cobalt-precorrin-8 hexaanion; cobalt-precorrin-8X hexaanion; cobalt-precorrin-8X(6-)

MetaCyc CPD-9045; ChEBI 70792

Formed in:
- S-Adenosyl-L-methionine + Cobalt-precorrin 7 => CO2 + S-Adenosyl-homocysteine + H+ + cobalt-precorrin-8x (rxn25131, EC 2.1.1.196)
- S-Adenosyl-L-methionine + Cobalt-precorrin 7 <=> S-Adenosyl-homocysteine + H+ + cobalt-precorrin-8x (rxn46637, EC 2.1.1.289)
Consumed in:
- 2 H+ + cobalt-precorrin-8x <=> Cobyrinate (rxn25132, EC 5.4.99.60)